Tubocurarine
organism not stated, Comparative Toxicogenomics Database, MeSH D014403

Tubocurarine results in decreased activity of protein:
- HTR3A (PMID 10648343)
- KCNN2 (PMID 9287325)

Interactions in context:
- Tubocurarine affects the activity of [HTR3A protein binds to CHRNA4 protein] (PMID 9736758)
- Tubocurarine binds to and results in decreased activity of HTR3A protein (PMID 10026168)
